Synthesis Pathway for the Thioxo-quinazolinone Trifluoroacetate Building Blocks 11–14
Heterodimeric GW7604 Derivatives: Modification of the Pharmacological Profile by Additional Interactions at the Coactivator Binding Site. Alexandra K. Knox, et al. J Med Chem. 2021 May 13;64(9):5766-5786. PMC8279417, S1
